C1x-C2x:*-*:C1x+C1y-C2x+C1y; C1x-C2x:*-*:C1x+C1z-C2x+C1z
KEGG reaction class RC01651 (atom-type changes at the reaction centre, the different atoms and the matched atoms)

Substrate-product pairs
* Gibberellin A4 / Gibberellin A7

Reactions
* Gibberellin A4 <=> Gibberellin A7 (R06617)
